Proposed mechanistic targets of celastrol in alleviating hyperglycemia-induced renal damage
Renoprotective mechanisms of celastrol in high glucose-mediated HK-2 cell injury through inhibition of the PI3K/Akt/NF-κB signalling pathway. Xiaojuan Wang, et al. Biochem Biophys Rep. 2025 Mar;41(NA). PMC11803244, F6

The proposed mechanistic targets of celastrol in alleviating hyperglycemia-induced renal damage. Under hyperglycemic conditions, the PI3K/Akt/NF-κB signaling pathway is activated, leading to increased inflammation, oxidative stress, apoptosis, and fibrosis, all of which contribute to the progression of hyperglycemia-induced DN. Celastrol inhibits the activation of the PI3K/Akt/NF-κB pathway, thereby mitigating various detrimental processes associated with renal damage, thus highlighting its potential as a therapeutic agent for hyperglycemia-mediated metabolic dysfunctions, including diabetic nephropathy (DN). Created with BioRender.com

Candidate Homo sapiens genes, from OCR of the figure and alias matching: PIK3CA, PIK3CB, PIK3CD, PIK3CG, PIK3R3, PIK3R4, PIK3R5, PIK3R6, PIK3R1, PIK3R2, AKT1, AKT2, AKT3, NFKB1
